MNXR168048: tRNA (adenine(57)-N(1)/adenine(58)-N(1))-methyltransferase

Reaction: adenosine(57)/adenosine(58) in tRNA (MNXM1091230) + 2 S-adenosyl-L-methionine (MNXM1363767) = N(1)-methyladenosine(57)/N(1)-methyladenosine(58) in tRNA (MNXM1091231) + 2 S-adenosyl-L-homocysteine (MNXM1102167)
Not balanced or not checked.
Compounds:
- adenosine(57)/adenosine(58) in tRNA (MNXM1091230; rheaG:9580)
- S-adenosyl-L-methionine (MNXM1363767; chebi:59789), C15H23N6O5S, charge 1, SMILES C[S+](CC[C@H]([NH3+])C(=O)[O-])C[C@H]1O[C@@H](N2C=NC3=C2N=CN=C3N)[C@H](O)[C@@H]1O
- N(1)-methyladenosine(57)/N(1)-methyladenosine(58) in tRNA (MNXM1091231; rheaG:9582)
- S-adenosyl-L-homocysteine (MNXM1102167; chebi:57856), C14H20N6O5S, charge 0, SMILES NC1=NC=NC2=C1N=CN2[C@@H]1O[C@H](CSCC[C@H]([NH3+])C(=O)[O-])[C@@H](O)[C@H]1O
EC numbers: 2.1.1.219 (tRNA (adenine(57)-N(1)/adenine(58)-N(1))-methyltransferase)

The same reaction in each source database:
- Rhea 41740: adenosine(57)/adenosine(58) in tRNA + 2 S-adenosyl-L-methionine = N(1)-methyladenosine(57)/N(1)-methyladenosine(58) in tRNA + 2 S-adenosyl-L-homocysteine + 2 H(+)
